A biochemical reaction

Equation:
S-Adenosyl-L-methionine + dTDP-4-oxo-6-deoxy-D-allose <=> S-Adenosyl-L-homocysteine + dTDP-4-oxo-5-C-methyl-L-rhamnose

Compounds:
- S-Adenosyl-L-methionine (C00019, C15H22N6O5S)
- S-Adenosyl-L-homocysteine (C00021, C14H20N6O5S)
- dTDP-4-oxo-5-C-methyl-L-rhamnose (C11460, C17H26N2O15P2)
- dTDP-4-oxo-6-deoxy-D-allose (C11926, C16H24N2O15P2)

Substrate-product pairs:
- S-Adenosyl-L-methionine / S-Adenosyl-L-homocysteine (RC00003)
- dTDP-4-oxo-5-C-methyl-L-rhamnose / dTDP-4-oxo-6-deoxy-D-allose (RC03148)

Pathways:
- Polyketide sugar unit biosynthesis (map00523)
- Metabolic pathways (map01100)
- Biosynthesis of secondary metabolites (map01110)
- Biosynthesis of nucleotide sugars (map01250)

Modules:
- dTDP-beta-L-noviose biosynthesis (M00795)

Name of this reaction: S-adenosyl-L-methionine:dTDP-4-oxo-6-deoxy-D-allose 5-C-methyltransferase
KEGG reaction R11020

Enzymes:
- (EC 2.1.1.-)

Orthologs:
- C-methyltransferase (novU, K12710)
